iECIAI39_1322: Exchange
Organism: Escherichia coli IAI39
3 reactions and 3 genes.

- O-Acetyl-L-serine + Thiosulfate -> Acetate + S-Sulfo-L-cysteine in the cytosol. O-acetyl-L-serine sulfhydrylase (EC 2.5.1.47), encoded by cysM [ECIAI39_2566].
- 2 Reduced glutathione + Hydrogen peroxide -> Oxidized glutathione + 2 H2O in the cytosol. Glutathione peridoxase (EC 1.11.1.9), encoded by btuE [ECIAI39_1343].
- Agmatine [periplasm] + Putrescine [cytosol] <-> Agmatine [cytosol] + Putrescine [periplasm]. Agmatine/putrescine antiporter (periplasm), encoded by pheP [ECIAI39_0551].

Genes: cysM, btuE, pheP